Olfr691 (MGI:MGI:3030525)
Organism: Mus musculus
Type: Gene Ontology causal activity model

Annotated activities:
- Or52b2 acts causally upstream of or within G protein-coupled receptor signaling pathway [PMID 14611657]
- Or52b2 acts causally upstream of or within sensory perception of smell [PMID 14611657]
- Or52b2 has olfactory receptor activity [PMID 14611657]
Other statements:
- Or52b2 (located in membrane) [PMID 14611657]